A KEGG ortholog group

Pathways:
ABC transporters (map02010)

Functional classification:
KEGG Orthology (KO) > Brite Hierarchies > Protein families: signaling and cellular processes > Transporters
Transporters > ABC transporters, prokaryotic type > Metallic cation, iron-siderophore and vitamin B12 transporters > Manganese/zinc/iron transporter

Name of this ortholog: manganese/zinc/iron transport system substrate-binding protein
KEGG ortholog K11707
Symbol: troA, mntA, znuA

Genes in model organisms:
Bacillus subtilis subsp. subtilis 168: mntA

Cross-references:
COG: COG0803
TC: 3.A.1.15.8 3.A.1.15.12

References:
Hazlett KR et al. The Treponema pallidum tro operon encodes a multiple metal transporter, a zinc-dependent transcriptional repressor, and a semi-autonomously expressed phosphoglycerate mutase. J Biol Chem 278:20687-94 (2003) doi:10.1074/jbc.M300781200
Desrosiers DC et al. The general transition metal (Tro) and Zn2+ (Znu) transporters in Treponema pallidum: analysis of metal specificities and expression profiles. Mol Microbiol 65:137-52 (2007) doi:10.1111/j.1365-2958.2007.05771.x
Que Q and Helmann JD. Manganese homeostasis in Bacillus subtilis is regulated by MntR, a bifunctional regulator related to the diphtheria toxin repressor family of proteins. Mol Microbiol 35:1454-68 (2000) doi:10.1046/j.1365-2958.2000.01811.x
